An enzyme

Reaction:
  ATP + L-aspartate + tRNAAsp = AMP + diphosphate + L-aspartyl-tRNAAsp

Reactions in KEGG:
  tRNA(Asp) + L-Aspartate + ATP <=> L-Aspartyl-tRNA(Asp) + Diphosphate + AMP (R05577)

Substrates:
  ATP; L-aspartate; tRNA(Asp)

Products:
  AMP; diphosphate; L-aspartyl-tRNA(Asp)

Pathways:
  Aminoacyl-tRNA biosynthesis (map00970)

This enzyme is aspartate---tRNA ligase.
EC 6.1.1.12
Class: Ligases > Forming carbon-oxygen bonds > Ligases forming aminoacyl-tRNA and related compounds
Systematic name: L-aspartate:tRNAAsp ligase (AMP-forming)
Also called: aspartyl-tRNA synthetase; aspartyl ribonucleic synthetase; aspartyl-transfer RNA synthetase; aspartic acid translase; aspartyl-transfer ribonucleic acid synthetase; aspartyl ribonucleate synthetase

Orthologs:
  ergosteryl-3beta-O-L-aspartate synthase (ERDS, K24278)
  aspartyl-tRNA synthetase (DARS1, K22503): human DARS1; budding yeast DPS1; Arabidopsis AT4G26870, AT4G31180
  aspartyl-tRNA synthetase (DARS2, aspS, K01876): human DARS1, DARS2; budding yeast MSD1; Arabidopsis AT4G33760; E. coli aspS

History:
  EC 6.1.1.12 created 1965

References:
  Gangloff J and Dirheimer G. Studies on aspartyl-tRNA synthetase from Baker's yeast. I. Purification and properties of the enzyme. Biochim Biophys Acta 294:263-72 (1973) PMID:4575961
  NORTON SJ et al. Purification and properties of the aspartyl ribonucleic acid synthetase of Lactobacillus arabinosus. J Biol Chem 238:269-74 (1963) PMID:13939000
